alpha-glucuronidase
EC 3.2.1.139
Class: Hydrolases > Glycosylases > Glycosidases, i.e. enzymes that hydrolyse O- and S-glycosyl compounds
Systematic name: alpha-D-glucosiduronate glucuronohydrolase
Also called: alpha-glucosiduronase

Reaction:
- an alpha-D-glucuronoside + H2O = an alcohol + D-glucuronate

Reactions in KEGG:
- alpha-D-Glucuronoside + H2O <=> Alcohol + D-Glucuronate (R01480)

Substrates:
- alpha-D-glucuronoside; H2O

Products:
- alcohol; D-glucuronate

Comment:
- Considerable differences in the specificities of the enzymes from different fungi for alpha-D-glucosiduronates have been reported. Activity is also found in the snail.

Orthologs:
- alpha-glucuronidase (aguA, K01235)

History:
- EC 3.2.1.139 created 1999

References:
- Puls J. alpha-Glucuronidases in the hydrolysis of wood xylans. In: Visser J, Kusters van Someren MA, Beldman G, Voragen AGJ (eds). Xylans and Xylanases. Amsterdam: Elsevier; 1992. p. 213-224.
- Uchida H et al. Purification and characterization of intracellular alpha-glucuronidase from Aspergillus niger. Biosci Biotechnol Biochem 56:1608-1615 (1992)
